estradiol biosynthesis I (via estrone)

Source: MetaCyc pathway diagram

Identifier: PWY66-380

Processes:
1. androst-4-ene-3,17-dione + O2 + a reduced [NADPH-hemoprotein reductase] => an oxidized [NADPH-hemoprotein reductase] + 19-hydroxyandrostenedione + H2O
   catalysed by: CYPXIX [membrane]
2. 19-hydroxyandrostenedione + a reduced [NADPH-hemoprotein reductase] + O2 => 2 H2O + an oxidized [NADPH-hemoprotein reductase] + 19-oxoandrostenedione
   catalysed by: CYPXIX [membrane]
3. O2 + 19-oxoandrostenedione + a reduced [NADPH-hemoprotein reductase] => estrone + H2O + H+ + an oxidized [NADPH-hemoprotein reductase] + formate
   catalysed by: CYPXIX [membrane]
4. NAD(P)H + estrone + H+ => NAD(P)+ + 17β-estradiol
   catalysed by: 3-keto-steroid reductase [endoplasmic reticulum membrane]; 11β-, 17β-hydroxysteroid dehydrogenase / 17β-ketosteroid reductase
